Caption: Mechanism of the cisplatin (DDP) action. (A) The platinum atom of DDP binds covalently to the N7 position of guanine. (B) An interstrand crosslink is formed when DDP binds to two bases from different strands. On the other hand, an intrastrand adduct is formed when DDP binds to two bases of the same strand. (C) DDP perturbs genomic DNA, inducing DNA damage response, which may result in apoptosis, DNA repair, and/or cell cycle arrest. Created with BioRender.com.
Paper: MicroRNAs Involved in Intrinsic Apoptotic Pathway during Cisplatin-Induced Nephrotoxicity: Potential Use of Natural Products against DDP-Induced Apoptosis. Pía Loren, et al. Biomolecules. 2022 Sep;12(9):1206. PMC9496062, F1
Pathway figure: MicroRNAs Involved in Intrinsic Apoptotic Pathway during Cisplatin-Induced Nephrotoxicity: Potential Use of Natural Products against DDP-Induced Apoptosis
